Slco2b1 (MGI:MGI:1351872)
GO-CAM causal activity model. Organism: Mus musculus.

Annotated activities:
- Slco2b1 acts causally upstream of or within transmembrane transport [sequence orthology: GO_REF:0000008]
- Slco2b1 has transmembrane transporter activity [sequence orthology: GO_REF:0000008]
Other statements:
- Slco2b1 (located in basal plasma membrane) [sequence orthology: GO_REF:0000008]